Biosynthesis of unsaturated fatty acids

ModelSEED model template for archaea, version 6. Each reaction is followed by the functional roles that bring it into a model.

2 H+ + Malonyl-CoA + Palmitoyl-CoA => CoA + CO2 + 3-Oxostearoyl-CoA (rxn07572; conditional)
NADPH + H+ + 3-Oxostearoyl-CoA <=> NADP + 3-Hydroxystearoyl-CoA (rxn07573; gapfilling)
3-Hydroxystearoyl-CoA <=> H2O + (2E)-Octadecenoyl-CoA (rxn07574; conditional)
NADPH + (2E)-Octadecenoyl-CoA <=> NADP + strcoa (rxn07575; conditional)
H2O + strcoa => CoA + H+ + ocdca (rxn08444; conditional)
  requires: Acyl-CoA thioesterase II (EC 3.1.2.-)
(6Z,9Z,12Z,15Z,18Z,21Z)-3-Hydroxytetracosahexa-6,9,12,15,18,21- enoyl-CoA <=> H2O + (2E,6Z,9Z,12Z,15Z,18Z,21Z)-Tetracosahepta-2,6,9,12,15,18,21-enoyl- CoA (rxn07725; conditional)
FAD + H+ + (6Z,9Z,12Z,15Z,18Z,21Z)-Tetracosahexaenoyl-CoA <=> FADH2 + (2E,6Z,9Z,12Z,15Z,18Z,21Z)-Tetracosahepta-2,6,9,12,15,18,21-enoyl- CoA (rxn07724; conditional)
NAD + (6Z,9Z,12Z,15Z,18Z,21Z)-3-Hydroxytetracosahexa-6,9,12,15,18,21- enoyl-CoA <=> NADH + H+ + (6Z,9Z,12Z,15Z,18Z,21Z)-3-Oxotetracosahexa-6,9,12,15,18,21-enoyl-CoA (rxn07726; conditional)
Acetyl-CoA + (4Z,7Z,10Z,13Z,16Z,19Z)-Docosahexaenoyl-CoA => CoA + (6Z,9Z,12Z,15Z,18Z,21Z)-3-Oxotetracosahexa-6,9,12,15,18,21-enoyl-CoA (rxn07727; conditional)
(6Z,9Z,12Z,15Z,18Z)-3-Hydroxytetracosapenta-6,9,12,15,18-enoyl-CoA <=> H2O + (2E,6Z,9Z,12Z,15Z,18Z)-Tetracosahexa-2,6,9,12,15,18-enoyl-CoA (rxn07741; conditional)
FAD + H+ + (6Z,9Z,12Z,15Z,18Z)-Tetracosapentaenoyl-CoA <=> FADH2 + (2E,6Z,9Z,12Z,15Z,18Z)-Tetracosahexa-2,6,9,12,15,18-enoyl-CoA (rxn07740; conditional)
NAD + (6Z,9Z,12Z,15Z,18Z)-3-Hydroxytetracosapenta-6,9,12,15,18-enoyl-CoA <=> NADH + H+ + (6Z,9Z,12Z,15Z,18Z)-3-Oxotetracosapenta-6,9,12,15,18-enoyl-CoA (rxn07742; conditional)
Acetyl-CoA + (4Z,7Z,10Z,13Z,16Z)-Docosapentaenoyl-CoA => CoA + (6Z,9Z,12Z,15Z,18Z)-3-Oxotetracosapenta-6,9,12,15,18-enoyl-CoA (rxn07743; conditional)
H2O + Icosanoyl-CoA => CoA + 2 H+ + Arachidic acid (rxn11710; conditional)
H2O + Oleoyl-CoA => CoA + 2 H+ + Oleate (rxn11711; conditional)
H2O + Linoleoyl-CoA => CoA + 2 H+ + Linoleate (rxn11712; conditional)
H2O + alpha-Linolenoyl-CoA => CoA + 2 H+ + Linolenate (rxn11713; conditional)
H2O + (5Z,8Z,11Z,14Z,17Z)-Icosapentaenoyl-CoA => CoA + 2 H+ + Eicosapentaenoic acid (rxn11714; conditional)
H2O + (4Z,7Z,10Z,13Z,16Z,19Z)-Docosahexaenoyl-CoA => CoA + 2 H+ + Docosahexaenoic acid (rxn11715; conditional)
H2O + gamma-Linolenoyl-CoA => CoA + 2 H+ + Gamolenic acid (rxn11716; conditional)
H2O + 8,11,14-Icosatrienoyl-CoA => CoA + 2 H+ + 8,11,14-Icosatrienoate (rxn11717; conditional)
H2O + Arachidonyl-CoA => CoA + 2 H+ + Arachidonate (rxn11718; conditional)
H2O + Behenoyl-CoA => CoA + H+ + Docosanoate (rxn11719; conditional)
H2O + Lignoceroyl-CoA => CoA + 2 H+ + tetracosanoate (rxn11720; conditional)
H2O + Icosenoyl-CoA => CoA + 2 H+ + Icosenoic acid (rxn11721; conditional)
H2O + Docosenoyl-CoA => CoA + 2 H+ + Erucic acid (rxn11722; conditional)
H2O + Nervonoyl-CoA => CoA + 2 H+ + Nervonic acid (rxn11723; conditional)
H2O + (7Z,10Z,13Z,16Z,19Z)-Docosapentaenoyl-CoA => CoA + 2 H+ + Docosapentaenoic acid (rxn11724; conditional)
H2O + (11Z,14Z)-Icosadienoyl-CoA => CoA + 2 H+ + Icosadienoic acid (rxn11725; conditional)
H2O + (7Z,10Z,13Z,16Z)-Docosatetraenoyl-CoA => CoA + 2 H+ + Adrenic acid (rxn11726; conditional)
H2O + (11Z,14Z,17Z)-Icosatrienoyl-CoA => CoA + 2 H+ + ETA (rxn11727; conditional)
H2O + (13Z,16Z)-Docosadi-13,16-enoyl-CoA => CoA + 2 H+ + 13,16-Docosadienoic acid (rxn11801; conditional)